A compound

Properties
  Formula: C12H18CaO14
  Exact mass: 426.0322
  Mol weight: 426.3409

Name of this compound: L-Galacturonic acid calcium salt
KEGG compound C17388

Cross-references
  PubChem: 96023741
  ChEBI: 81052
